Organism: Mus musculus
Source: miRTarBase
Content: experimentally tested microRNA to target interactions; genes are those of the organism named

Repressed targets with strong evidence (1):
- Il33 (interleukin 33): ELISA, Flow, Luciferase reporter assay, qRT-PCR (site aagccauucuug----gcuuacgauguuguggaaug, aaaccac--agug-uugacucugugaaucuguacgauaucuuuaaag); PMID 26936882

microRNA: mmu-miR-487b-3p
